EC 3.4.22.55: caspase-2 (BRENDA) (part 2 of 3)
Reaction: strict requirement for an Asp residue at P1, with Asp316 being essential for proteolytic activity and has a preferred cleavage sequence of Val-Asp-Val-Ala-Asp-/-

Kitevska, T.; Spencer, D.M.; Hawkins, C.J. Caspase-2: controversial killer or checkpoint controller? (2009), Apoptosis, 14, 829-848.
Organisms: Homo sapiens
Protein: CASP2 (P42575)
Function: physiological function (apoptosis induced by doxorubicin and 5-fluorouracil is caspase-2-dependent)
Names used: caspase-2

Lee, J.C.; Su, C.L.; Chen, L.L.; Won, S.J. Formosanin C-induced apoptosis requires activation of caspase-2 and change of mitochondrial membrane potential (2009), Cancer Sci., 100, 503-513.
Organisms: Homo sapiens
Inhibitors (-): Z-Val-Asp-Val-Ala-Asp-fluoromethylketone
Source tissue: HT-29 cell
Names used: caspase-2

Krumschnabel, G.; Sohm, B.; Bock, F.; Manzl, C.; Villunger, A. The enigma of caspase-2: The laymens view (2009), Cell Death Differ., 16, 195-207.
Organisms: Homo sapiens, Mus musculus
Function: physiological function (overview on the function of caspase-2 in cell death signaling) [Mus musculus]
Source tissue: JURKAT cell [Homo sapiens]; MEF cell [Mus musculus]; neuroblastoma cell [Homo sapiens]; thymocyte [Mus musculus]
Post-translational modification: sumoylation [Homo sapiens]
Names used: caspase-2 [Mus musculus, Homo sapiens]

Shi, M.; Vivian, C.J.; Lee, K.J.; Ge, C.; Morotomi-Yano, K.; Manzl, C.; Bock, F.; Sato, S.; Tomomori-Sato, C.; Zhu, R.; Haug, J.S.; Swanson, S.K.; Washburn, M.P.; Chen, D.J.; Chen, B.P.; Villunger, A.; Florens, L.; Du, C. DNA-PKcs-PIDDosome: a nuclear caspase-2-activating complex with role in G2/M checkpoint maintenance (2009), Cell, 136, 508-520.
Organisms: Homo sapiens, Mus musculus
Localisation: nucleus [Mus musculus, Homo sapiens]
Source tissue: embryonic fibroblast [Mus musculus]; HEK-293 cell [Homo sapiens]; HeLa cell [Homo sapiens]; MEF cell [Mus musculus]
Post-translational modification: DNA damage induced by gamma-radiation triggers the phosphorylation of nuclear caspase-2 at S122 site within the prodomain leading to its cleavage and activation [Mus musculus, Homo sapiens]
Names used: caspase-2 [Mus musculus, Homo sapiens]

Nutt, L.K.; Buchakjian, M.R.; Gan, E.; Darbandi, R.; Yoon, S.Y.; Wu, J.Q.; Miyamoto, Y.J.; Gibbons, J.A.; Gibbon, J.A.; Andersen, J.L.; Freel, C.D.; Tang, W.; He, C.; Kurokawa, M.; Wang, Y.; Margolis, S.S.; Fissore, R.A.; Kornbluth, S. Metabolic control of oocyte apoptosis mediated by 14-3-3zeta-regulated dephosphorylation of caspase-2 (2009), Dev. Cell, 16, 856-866.
Organisms: Xenopus laevis
Source tissue: oocyte
Post-translational modification: DNA damage induced by gamma-radiation triggers the phosphorylation of nuclear caspase-2 at S122 site within the prodomain leading to its cleavage and activation
Cloning: GST-fusion protein expressed in Escherichia coli BL21
Names used: caspase-2

Narine, K.A.; Keuling, A.M.; Gombos, R.; Tron, V.A.; Andrew, S.E.; Young, L.C. Defining the DNA mismatch repair-dependent apoptotic pathway in primary cells: evidence for p53-independence and involvement of centrosomal caspase 2 (2010), DNA Repair, 9, 161-168.
Organisms: Mus musculus
Inhibitors (-): Z-Val-Asp-Val-Ala-Asp-fluoromethylketone
Localisation: centrosome (in mitotic primary mouse embryonic fibroblast)
Source tissue: embryonic fibroblast
Names used: caspase 2

Andersen, J.L.; Johnson, C.E.; Freel, C.D.; Parrish, A.B.; Day, J.L.; Buchakjian, M.R.; Nutt, L.K.; Thompson, J.W.; Moseley, M.A.; Kornbluth, S. Restraint of apoptosis during mitosis through interdomain phosphorylation of caspase-2 (2009), EMBO J., 28, 3216-3227.
Organisms: Homo sapiens, Xenopus laevis
Variants: S135A (phosphorylation site) [Homo sapiens]; S135A (phosphorylation site, suppressed equally compared with wild type protein during mitosis) [Xenopus laevis]; S135A/S308A (rapidly processed in mitosis compared with caspase-2 S308A mutant) [Xenopus laevis]; S308A (phosphorylation site, S308 phosphorylated in mitosis, abrogates mitotic suppression, processing of mutant S308A in mitosis does not occur immediately, but rather occurs with roughly the same kinetics as wild-type caspase-2 in interphase) [Xenopus laevis]; S340A (phosphorylation site, expression of mutant S340A more than doubles the sensitivity of cells to nocodazole-induced mitotic death compared with wild-type protein) [Homo sapiens]
Cloning: commercial preparation of cDNA, in vitro transcription/translation [Homo sapiens]
Names used: caspase-2 [Homo sapiens, Xenopus laevis]

Manzl, C.; Krumschnabel, G.; Bock, F.; Sohm, B.; Labi, V.; Baumgartner, F.; Logette, E.; Tschopp, J.; Villunger, A. Caspase-2 activation in the absence of PIDDosome formation (2009), J. Cell Biol., 185, 291-303.
Organisms: Mus musculus
Source tissue: MEF cell; thymocyte
Post-translational modification: proteolytic modification (PIDD (p53-induced protein with a death domain [DD]), together with the bipartite adapter protein RAIDD (receptor-interacting protein-associated ICH-1/CED-3 homologous protein with a DD), is implicated in the activation of procaspase-2 in a high molecular weight complex called the PIDDosome during apoptosis induction after DNA damage. Processing of caspase-2 is readily detected in the absence of PIDDosome formation in primary lymphocytes)
Names used: caspase-2

Bouchier-Hayes, L. The role of caspase-2 in stress-induced apoptosis (2010), J. Cell. Mol. Med., 14, 1212-1224.
Organisms: Homo sapiens, Mus musculus
Function: physiological function (discussion of the role of caspase-2 and potential contribution of the enzyme to the pathology of human diseases) [Homo sapiens]
Names used: caspase-2 [Mus musculus, Homo sapiens]

Kamiya, T.; Okabayashi, T.; Yokota, S.; Kan, Y.; Ogino, J.; Yamashita, T.; Fujii, N.; Jimbow, K. Increased caspase-2 activity is associated with induction of apoptosis in IFN-beta sensitive melanoma cell lines (2010), J. Interferon Cytokine Res., 30, 349-357.
Organisms: Homo sapiens
Inhibitors (-): Z-Val-Asp-Val-Ala-Asp-fluoromethylketone
Function: physiological function (caspase-2 activation is commonly associated with induction of IFN-beta-induced apoptosis in IFN-beta-sensitive melanoma cells)
Source tissue: melanoma cell line
Names used: caspase-2

Bouchier-Hayes, L.; Oberst, A.; McStay, G.P.; Connell, S.; Tait, S.W.; Dillon, C.P.; Flanagan, J.M.; Beere, H.M.; Green, D.R. Characterization of cytoplasmic caspase-2 activation by induced proximity (2009), Mol. Cell, 35, 830-840.
Organisms: Homo sapiens
Cloning: expressed as fusion protein in HeLa cell and HEK-293T cell
Names used: caspase-2

Kumar, S. Caspase 2 in apoptosis, the DNA damage response and tumour suppression: enigma no more? (2009), Nat. Rev. Cancer, 9, 897-903.
Organisms: Mus musculus
Function: malfunction (Casp2-null animals develop normally, and thymocytes and neurons derived from them seem to undergo similar levels of apoptosis to those from wild-type littermates. Nevertheless, several subtle phenotypes are associated with the Casp2-knockout mice: Casp2-knockout females have a slight increase in the number of oocytes and Casp2/ oocytes show reduced apoptosis in response to treatment with doxorubicin. The neurons derived from Casp2-null mice are resistant to beta-amyloid-mediated death, which suggests a role for caspase 2 in neuronal death. Casp2-deficient mice also show signs of premature ageing, including accumulation of oxidative damage. Mouse embryonic fibroblasts from Casp2-deficient animals show a reduced or delayed apoptotic response to some cytotoxic drugs, have an aberrant DNA damage and cell cycle response and are readily transformed when they are challenged by oncogene expression.); physiological function (caspase 2 is thought be a downstream caspase)
Expression: down-regulated (downregulated duiring the development of the central nervous system); up-regulated (highly expressed in neural precursor cells)
Localisation: nucleus
Post-translational modification: proteolytic modification (the initial activation of caspase 2 seems to be mediated by dimerization not processing, this generates a partially active enzyme that is further activated by autoprocessing (self cleavage). Additional processing, which is presumably mediated by active effector caspases (caspases 3 and 7) results in the generation of caspase 2 p19 and p12 subunits. Given that caspase 2 can be processed by caspases 3 and 7, and that loss or inhibition of these caspases or their upstream activators (caspase 9 and APAF1) leads to an inhibition of caspase 2 cleavage)
Names used: caspase 2

Olsson, M.; Vakifahmetoglu, H.; Abruzzo, P.M.; Hoegstrand, K.; Grandien, A.; Zhivotovsky, B. DISC-mediated activation of caspase-2 in DNA damage-induced apoptosis (2009), Oncogene, 28, 1949-1959.
Organisms: Homo sapiens
Natural substrates and products: Val-Asp-Val-Ala-Asp-7-amido-4-methylcoumarin + H2O -> Val-Asp-Val-Ala-Asp + 7-amino-4-methylcoumarin
Source tissue: HCT-116 cell
Post-translational modification: proteolytic modification (pattern of caspase-2 processing differs between its autocatalytic and caspase-8-mediated cleavage)
Cloning: in vitro translation, His6-tagged protein expressed in Escherichia coli BL21
Purification: immobilized metal ion affinity chromatography (Ni2+)
Names used: caspase-2

Krumschnabel, G.; Manzl, C.; Villunger, A. Caspase-2: killer, savior and safeguard-emerging versatile roles for an ill-defined caspase (2009), Oncogene, 28, 3093-3096.
Organisms: Mus musculus
Names used: caspase-2

Guha, M.; Xia, F.; Raskett, C.M.; Altieri, D.C. Caspase 2-mediated tumor suppression involves survivin gene silencing (2010), Oncogene, 29, 1280-1292.
Organisms: Homo sapiens
Substrates and products: acetyl-Val-Asp-Val-Ala-Asp-4-nitroanilide + H2O -> acetyl-Val-Asp-Val-Ala-Asp + 4-nitroaniline; NF kappaB activator + H2O -> ? (RIP1; product: proteolytic fragments of approximate 56 kDa and 20 kDa)
Inhibitors (-): Z-Val-Asp-Val-Ala-Asp-fluoromethylketone
Function: physiological function (caspase 2 represses transcription of the survivin gene, a general regulator of cell division and cytoprotection in tumors. This pathway involves caspase 2 proteolytic cleavage of the nuclearfactor kappaB (NFkappaB) activator, RIP1. Loss of RIP1 abolishes transcription of NFkappaB target genes, including survivin, resulting in deregulated mitotic transitions, enhanced apoptosis and suppression of tumorigenicityin vivo. Caspase 2 functions as an endogenous inhibitor of NFkappaB-dependent cell survival.)
Variants: C320A (catalytic residue, inactive mutant enzyme)
Cloning: GST-fusion contruct expressed in Escherichia coli BL21
Names used: caspase 2

Chen, F.; He, Y. Caspase-2 mediated apoptotic and necrotic murine macrophage cell death induced by rough Brucella abortus (2009), PLoS ONE, 4, e6830.
Organisms: Mus musculus
Inhibitors (-): Z-Val-Ala-Asp-fluoromethylketone (pan-caspase inhibitor); Z-Val-Asp-Val-Ala-Asp-fluoromethylketone
Function: physiological function (critical role of caspase-2 in mediating rough Brucella abortus induced macrophage cell death)
Source tissue: RAW-264.7 cell
Names used: caspase-2

Inayat-Hussain, S.H.; Chan, K.M.; Rajab, N.F.; Din, L.B.; Chow, S.C.; Kizilors, A.; Farzaneh, F.; Williams, G.T. Goniothalamin-induced oxidative stress, DNA damage and apoptosis via caspase-2 independent and Bcl-2 independent pathways in Jurkat T-cells (2010), Toxicol. Lett., 193, 108-114.
Organisms: Homo sapiens
Substrates and products: Val-Asp-Val-Ala-Asp-7-amido-4-methylcoumarin + H2O -> Val-Asp-Val-Ala-Asp + 7-amino-4-methylcoumarin; Val-Asp-Val-Ala-Asp-7-amido-4-trifluoromethylcoumarin + H2O -> Val-Asp-Val-Ala-Asp + 7-amino-4-trifluoromethylcoumarin
Inhibitors (-): Z-Val-Asp-Val-Ala-Asp-fluoromethylketone
Source tissue: JURKAT E-6.1 cell
Post-translational modification: proteolytic modification (caspase-2 processing occurs in goniothalamin-treated Jurkat cells, cleavage to its active subunit (33 kDa) occurs as early as 3 h)
Subunits: x * 33000, active subunit
Molecular weight: 33000 Da (x * 33000, active subunit)
Names used: caspase-2

Vakifahmetoglu-Norberg, H.; Zhivotovsky, B. The unpredictable caspase-2: what can it do? (2010), Trends Cell Biol., 20, 150-159.
Organisms: Mus musculus
Localisation: nucleus
Source tissue: MEF cell
Post-translational modification: phosphoprotein (regulatory phosphorylations of (pro)caspase-2)
Names used: caspase-2

Sohn, D.; Budach, W.; Jaenicke, R.U. Caspase-2 is required for DNA damage-induced expression of the CDK inhibitor p21(WAF1/CIP1) (2011), Cell Death Differ., 18, 1664-1674.
Organisms: Homo sapiens
Activators (+): the topoisomerase-II inhibitor etoposide induces processing of procaspase-2
Function: malfunction (depletion of caspase-2 prevents p21 expression and thereby reverts the gamma-IR-induced senescent phenotype of wild-type HCT116 colon carcinoma cells into apoptosis, knockdown of none of the caspase-2-interacting components RAIDD, RIP or DNA-PKcs is able to mimic these processes, but knockdown of caspase-2 specifically impairs DNA damage-induced p21 expression, and silencing of caspase-2 impairs exogenous expression of p21 constructs containing 3'-UTR sequences, whereas overexpression of a caspase-2 mutant increases p21 levels. Silencing of caspase-2 impairs exogenous expression of p21 constructs containing 3'-UTR sequences); physiological function (caspase-2 is commonly required for DNA damage-induced p21 expression. Caspase-2 regulates p21 expression at the translational level, independently of its enzymatic activity but also not requiring known caspase-2-activating platforms)
Source tissue: HCT-116 cell
Post-translational modification: proteolytic modification (the topoisomerase-II inhibitor etoposide induces processing of procaspase-2)
Variants: knockdown of caspase-2 and overexpression of a caspase-2 mutant

Bouchier-Hayes, L.; Green, D.R. Caspase-2: the orphan caspase (2012), Cell Death Differ., 19, 51-57.
Organisms: Homo sapiens, Mus musculus
Natural substrates and products: Bid + H2O -> tBid + ? (active caspase-2 cleaves Bid to form tBid, which induces mitochondrial outer membrane permeabilization) [Mus musculus, Homo sapiens]; CUX1 + H2O -> ? [Mus musculus, Homo sapiens]; golgin-160 + H2O -> ? [Mus musculus, Homo sapiens]; ICAD + H2O -> ? [Mus musculus, Homo sapiens]; MDM2 + H2O -> MDM2 p60 + ? (active caspase-2 cleaves MDM2 to form MDM2 p60, which binds to and stabilizes p53) [Mus musculus, Homo sapiens]
Activators (+): ATM/ATR (caspase-2 is activated by ATM/ATR independently of p53 when Chk1 activity is repressed) [Mus musculus, Homo sapiens]; caspase-2 is activated by dimerization [Mus musculus, Homo sapiens]; P53 (p53 induces PIDD expression resulting in a feed-forward loop) [Mus musculus, Homo sapiens]; RAIDD (in response to cellular stresses, processed PIDD-CC binds to RAIDD in the cytoplasm, which recruits and activates caspase-2, overview) [Mus musculus, Homo sapiens]
Function: malfunction (caspase-2 knockout mice do not develop early spontaneous tumors, but loss of caspase-2 in mice is associated with accelerated tumorigenesis driven by transgenic c-Myc on the mu-enhancer, thus caspase-2-deficient embryonic fibroblasts are more efficiently transformed than wild-type cells. Caspase-2-deficient mice have features consistent with accelerated ageing, phenotype, overview) [Mus musculus]; malfunction (decreased caspase-2 and RAIDD expression is observed in mantle cell lymphoma tumor samples. In addition, drug resistance in childhood forms of acute lymphoblastic leukemia is correlated with decreased levels of caspase-2. In contrast, increased levels of caspase-2 in acute myelogenous leukemia and adult ALL are associated with decreased patient survival. Possibly inactivation of caspase-2 in tumors occurs through disruption of the pathway through mutation or improper regulation of a protein that regulates caspase-2 activity) [Homo sapiens]; physiological function (role of caspase-2 in apoptosis, and caspase-2 may act as a tumor suppressor, mechanisms through which caspase-2 signals, e.g. involving PIDD, also known as LRDD or leucine-rich repeat and death domain-containing protein, caspase-2 pathways to apoptosis and cell cycle arrest, detailed overview. PIDD activation and more importantly caspase-2 activation is not always synonymous with induction of apoptosis, a threshold of caspase-2 activation must be reached before caspase-2-dependent apoptosis is engaged. Cleavage of Mdm2 is not the sole way caspase-2 can induce growth arrest) [Mus musculus, Homo sapiens]
Localisation: cytoplasm [Mus musculus, Homo sapiens]
Subunits: dimer (caspase-2 is activated by dimerization, initiator caspases are present in the cell as inactive monomers and their activation is promoted by dimerization. Dimerization results when initiator caspases are recruited to large molecular weight protein complexes that act as signaling platforms) [Mus musculus, Homo sapiens]; recruitment of caspase-2 to a higher molecular weight protein complex in cell extracts [Mus musculus, Homo sapiens]
Cloning: caspase-2 maps to the q34-35 segment of human chromosome 7 [Homo sapiens]

Tang, Y.; Wells, J.A.; Arkin, M.R. Structural and enzymatic insights into caspase-2 protein substrate recognition and catalysis (2011), J. Biol. Chem., 286, 34147-34154.
Organisms: Homo sapiens
Protein: CASP2 (P42575)
Substrates and products: Ac-VDVAD-7-amido-4-trifluoromethylcoumarin + H2O -> Ac-VDVAD + 7-amido-4-trifluoromethylcoumarin; caspase-2 protein substrate recognition and catalysis, structural basis for the essential P5 recognition of caspase-2, molecular replacement and modeling using the structure with PDB ID 1PYO, overview. The key residues involved in catalysis, including the catalytic dyad, formed by Thr380 and Tyr420, and the invariant Arg378, superpose with each other regardless of the peptide inhibitor binding. Caspase-2 uniquely prefers a pentapeptide, such as VDVAD, rather than a tetrapeptide, as required for efficient cleavage by other caspases. The P3 Val is only involved in main chain hydrogen bonds with Arg378, and its side chain makes no contacts with the enzyme. The nitrogen atom of P4 Asp forms a hydrogen bond with the carbonyl oxygen of Tyr420, and its side chain extensively interacts with the enzyme through hydrogen bonds with the backbone of Tyr420 and the side chains of Trp385, Asn379, Arg417, and Glu418
Inhibitors (-): Ac-ADVAD-CHO (binding structure); Ac-DVAD-CHO (binding structure); Ac-VDVAD-CHO (binding structure)
IC50: 0.000025 mM for Ac-VDVAD-CHO (pH 6.5, 22°C, wild-type enzyme); 0.00011 mM for Ac-ADVAD-CHO (pH 6.5, 22°C, wild-type enzyme); 0.00071 mM for Ac-DVAD-CHO (pH 6.5, 22°C, wild-type enzyme)
KM: 0.025 mM for Ac-VDVAD-7-amido-4-trifluoromethylcoumarin (pH 6.5, 22°C, wild-type enzyme)
kcat: 0.6 s-1 for Ac-VDVAD-7-amido-4-trifluoromethylcoumarin (pH 6.5, 22°C, wild-type enzyme)
Function: evolution (caspase-2 is the most evolutionarily conserved member in the human caspase family); caspase-2 is synthesized as an inactive zymogen. The zymogen sequence includes a long prodomain containing a CARD followed by a large domain, a linker, and a small domain. Caspase-2 undergoes autocatalytic activation to remove the prodomain and linker region to generate a stable dimer consisting of the large subunit p19 and the small subunit p12. This p19/p12 dimer self-associates to form the active caspase-2; physiological function (caspase-2 plays important roles in stress-induced apoptosis, cell cycle regulation, and tumor suppression)
Post-translational modification: proteolytic modification (caspase-2 undergoes autocatalytic activation to remove the prodomain and linker region to generate a stable dimer consisting of the large subunit p19 and the small subunit p12. This p19/p12 dimer self-associates to form the active caspase-2, forming a dimer, a tetramer, or a dimer-of-dimers)
Variants: T380A (site-directed mutagenesis); T380A/Y420A (site-directed mutagenesis); Y420A (site-directed mutagenesis)
Subunits: oligomer (caspase-2 undergoes autocatalytic activation to remove the prodomain and linker region to generate a stable dimer consisting of the large subunit p19, residues 170-333, and the small subunit p12, residues 348-452. This p19/p12 dimer self-associates to form the active caspase-2)
pH optimum: 6.5 (assay at)
Temperature optimum: 22 °C (assay at room temperature)
Crystal structure: wild-type and mutant caspase-2 enzymes complexed with peptide aldehyde inhibitors, incubation of 3 mg/ml protein with 1-5 mM peptide aldehyde inhibitor in DMSO at room temperature for 2 h, hanging drop vapour diffusion method, mixing of 0.002 ml of protein complex solution with 0.002 ml of reservoir solution containing 0.1 M HEPES, pH 7.0, 15% PEG 3350, 3 mM DTT, X-ray diffraction structure determination and analysis at 1.5-2.4 A resolution, molecular replacement
Cloning: expression of wild-type and mutant enzymes in Escherichia coli strain Bl21 (DE3) pLysS

Oliver, T.G.; Meylan, E.; Chang, G.P.; Xue, W.; Burke, J.R.; Humpton, T.J.; Hubbard, D.; Bhutkar, A.; Jacks, T. Caspase-2-mediated cleavage of Mdm2 creates a p53-induced positive feedback loop (2011), Mol. Cell, 43, 57-71.
Organisms: Homo sapiens
Natural substrates and products: Mdm2 + H2O -> processed Mdm2 + p60 (Mdm2 is a key negative regulator of p53)
Substrates and products: Mdm2 + H2O -> processed Mdm2 + p60 (Mdm2 contains a well-conserved caspase cleavage site, Asp-Val-Pro-Asp or DVPD, at which cleavage generates an 60 kDa N-terminal product. No activity with Mdm2 mutants D367A and D367E)
Activators (+): p53-induced protein with a death domain (PIDD, caspase-2 is activated by the p53 target gene product PIDD, i.e. LRDD or leucine-rich repeats and death domain containing, in a complex called the caspase-2-PIDDosome)
Function: evolution (caspase-2 is an evolutionarily conserved caspase with features of both initiator and executioner caspases); physiological function (upon DNA damage, p53 induction of the Caspase-2-PIDDosome creates a positive feedback loop that inhibits Mdm2, a key negative regulator of p53, and reinforces p53 stability and activity, contributing to cell survival and drug resistance, mechanism of Mdm2 inhibition that impacts p53 dynamics upon genotoxic stress, overview)
Expression: up-regulated (caspase-2 induction by p53)
Localisation: cytoplasm
Source tissue: NSCLC cell

Jean, Y.Y.; Ribe, E.M.; Pero, M.E.; Moskalenko, M.; Iqbal, Z.; Marks, L.J.; Greene, L.A.; Troy, C.M. Caspase-2 is essential for c-Jun transcriptional activation and Bim induction in neuron death (2013), Biochem. J., 455, 15-25.
Organisms: Rattus norvegicus
Protein: Casp2 (P55215)
Natural substrates and products: CUX1 + H2O -> ?
Activators (+): amyloid beta1-42 (the levels of activated caspase-2 in cultured hippocampal neurons significantly increase within 30 min of treatment with 0.003 mM amyloid beta1-42); caspase-2 is rapidly activated by nerve growth factor deprivation; RAIDD (caspase-2 activation is dependent on the adaptor protein RAIDD)
Inhibitors (-): biotinylated VAD-fluoromethylketone (irreversible pan-caspase inhibitor)
Function: physiological function (the enzyme is essential for c-Jun transcriptional activation and Bim induction in in neurons subjected to apoptotic stimuli)
Source tissue: hippocampus
Subunits: x * 45000, SDS-PAGE
Molecular weight: 45000 Da (x * 45000, SDS-PAGE)
Names used: Casp2

Callaway, D.A.; Riquelme, M.A.; Sharma, R.; Lopez-Cruzan, M.; Herman, B.A.; Jiang, J.X. Caspase-2 modulates osteoclastogenesis through down-regulating oxidative stress (2015), Bone, 76, 40-48.
Organisms: Mus musculus
Protein: Casp2 (P29594)
Function: malfunction (the loss of caspase-2 in mice results in an osteopenic phenotype associated with increased numbers of osteoclasts in vivo. Mitochondrial reactive oxygen species are significantly increased in caspase-deficient precursors after receptor activator of nuclear factor kappa-B ligand administration); physiological function (caspase-2 modulates osteoclastogenesis through down-regulating oxidative stress)
Source tissue: bone marrow-derived macrophage; RAW-264.7 cell
Names used: CASP-2

Imre, G.; Rajalingam, K. Role for caspase-2 during pore-forming toxin-mediated apoptosis (2012), Cell Cycle, 11, 3709-3710.
Organisms: Mus musculus
Protein: Casp2 (P29594)
Activators (+): protein phosphatase 1
Inhibitors (-): 14-3-3 zeta; calcium/calmodulin-dependent kinase II; protein kinase KII
Function: physiological function (in epithelial cells, caspase-2 is activated as an initiator caspase in a PIDDosome-independent manner to regulate pore-forming toxin-mediated cell death)
Source tissue: epithelial cell
Post-translational modification: phosphoprotein

Vakifahmetoglu-Norberg, H.; Norberg, E.; Perdomo, A.B.; Olsson, M.; Ciccosanti, F.; Orrenius, S.; Fimia, G.M.; Piacentini, M.; Zhivotovsky, B. Caspase-2 promotes cytoskeleton protein degradation during apoptotic cell death (2013), Cell Death Dis., 4, e940.
Organisms: Homo sapiens
Protein: CASP2 (P42575)
Natural substrates and products: all-spectrin + H2O -> ?; BID + H2O -> ?; CUX1 + H2O -> ?; cyclophilin A + H2O -> ?; desmoplakin + H2O -> ?; DNp63a + H2O -> ?; fatty acid binding protein 5 + H2O -> ?; golgin-160 + H2O -> ? (caspase-2-specific substrate); HDAC4 + H2O -> ?; huntingtin + H2O -> ?; ICAD + H2O -> ?; MDM-2 + H2O -> ?; myotrophin + H2O -> ?; PARP + H2O -> ?; plakin + H2O -> ?; profilin 1 + H2O -> ?; protein kinase Cdelta + H2O -> ?; PRP31 pre-mRNA processing factor 31 homolog + H2O -> ?; Rho kinase-2 + H2O -> ?; soluble superoxide dismutase 1 + H2O -> ?; stathmin 1 + H2O -> ?; thioredoxin + H2O -> ?; tropomyosin 2beta + H2O -> ?; tropomyosin 3 + H2O -> ?
Substrates and products: no activity with N-acetyl-Asp-Glu-Val-Asp-7-amido-4-methylcoumarin; N-acetyl-Val-Asp-Val-Ala-Asp-7-amido-4-methylcoumarin + H2O -> N-acetyl-Val-Asp-Val-Ala-Asp + 7-amino-4-methylcoumarin
Inhibitors (-): ankyrin (specific caspase-2 inhibitor); benzyloxycarbonyl-Val-Asp-Val-Ala-Asp-fluoromethylketone
Localisation: cytosol
Source tissue: HCT-116 cell
Names used: CASP-2

Ren, K.; Lu, J.; Porollo, A.; Du, C. Tumor-suppressing function of caspase-2 requires catalytic site Cys-320 and site Ser-139 in mice (2012), J. Biol. Chem., 287, 14792-14802.
Organisms: Mus musculus
Protein: Casp2 (P29594)
Function: physiological function (caspase-2 is involved in apoptosis, nuclear factor-kappaB regulation, and tumor suppression. Caspase-2 catalytic site Cys-320 and Ser-139 residues are required for caspase-2 to suppress tumorigenesis in nude mice)
Source tissue: MEF cell
Variants: C320A (catalytically inactive); S139An (expression of mutant S139A leads to significantly enhanced growth rate of cells)
Names used: Casp2

Wejda, M.; Impens, F.; Takahashi, N.; Van Damme, P.; Gevaert, K.; Vandenabeele, P. Degradomics reveals that cleavage specificity profiles of caspase-2 and effector caspases are alike (2012), J. Biol. Chem., 287, 33983-33995.
Organisms: Homo sapiens
Protein: CASP2 (P42575)
Natural substrates and products: eukaryotic translation initiation factor 4B + H2O -> ? (Asp563 in eukaryotic translation initiation factor 4B is a caspase-2-preferred cleavage site)
Substrates and products: N-acetyl-VDVAD-7-amido-4-methylcoumarin + H2O -> N-acetyl-VDVAD + 7-amino-4-methylcoumarin
Source tissue: A-549 cell
Cloning: expressed in HEK-293T cells
Names used: Casp2

Johnson, E.S.; Lindblom, K.R.; Robeson, A.; Stevens, R.D.; Ilkayeva, O.R.; Newgard, C.B.; Kornbluth, S.; Andersen, J.L. Metabolomic profiling reveals a role for caspase-2 in lipoapoptosis (2013), J. Biol. Chem., 288, 14463-14475.
Organisms: Xenopus laevis
Substrates and products: N-acetyl-DEVD-4-nitroanilide + H2O -> N-acetyl-DEVD + 4-nitroaniline
Activators (+): palmitate (caspase-2 is activated by an overabundance of saturated long-chain fatty acids like palmitate. Inhibition of amino acid transamination by 10 mM aminooxyacetate blocks caspase activation)
Function: physiological function (caspase-2 plays a role in lipoapoptosis and is required for cell death)
Source tissue: egg

Fava, L.; Bock, F.; Geley, S.; Villunger, A. Caspase-2 at a glance (2012), J. Cell Sci., 125, 5911-5915.
Organisms: Mus musculus
Protein: Casp2 (P29594)
Natural substrates and products: BID + H2O -> ?; caspase-2 + H2O -> ? (self-cleavage for activation); CERT + H2O -> ?; DELTANp63 + H2O -> ?; elF4B + H2O -> ?; golgin-160 + H2O -> ?; HDAC4 + H2O -> ?; huntingtin + H2O -> ?; ICAD + H2O -> ?; MDM2 + H2O -> ?; caspase-2 is a substrate for caspase-8 and caspase-3; pakin + H2O -> ?; PARP + H2O -> ?; protein kinase Cdelta + H2O -> ?; ROCK1 + H2O -> ?; ROCK2 + H2O -> ?
Activators (+): caspase-2 is activated by proximity-induced oligomerization and trans-cleavage in vitro. Caspase-2 activation is possibly also mediated by caspase-8 in the death-inducing signaling complex; PIDD protein; protein phosphatase 1; RAIDD protein
Inhibitors (-): cyclin-dependent kinase 1
Function: malfunction (cells lacking caspase-2 are protected from cell death induced by Staphylococcus aureus alpha-toxin); physiological function (caspase-2 is implicated in the regulation of cell death that is induced by metabolic imbalance, DNA damage, endoplasmic reticulum (ER) stress, mitotic catastrophe and others. Caspase-2 is implicated in the induction of cell death by pathogenic bacteria, such as Brucella, Staphylococcus aureus and Salmonella. Caspase-2 is controlling aging and cell death in response to DNA damage. The enzyme is also linked to cell death that is induced by aberrant mitosis in cancer cells that transiently arrest in prometaphase after cell fusion. Caspase 2 is crucial for oocyte apoptosis)
Post-translational modification: phosphoprotein (phosphorylation at Ser-340)
Names used: ICH-1 (formerly); NEDD-2 (formerly)

Pozueta, J.; Lefort, R.; Ribe, E.M.; Troy, C.M.; Arancio, O.; Shelanski, M. Caspase-2 is required for dendritic spine and behavioural alterations in J20 APP transgenic mice (2013), Nat. Commun., 4, 1939.
Organisms: Mus musculus, Rattus norvegicus
Protein: Casp2 (P29594) [Mus musculus]; Casp2 (P55215) [Rattus norvegicus]
Inhibitors (-): amyloid beta (treatment of rat hippocampal neuron extracts with either 300 nM or 0.001 mM amyloid beta leads to activation of caspase-2) [Rattus norvegicus]; VDVAD [Mus musculus, Rattus norvegicus]
Function: malfunction (down-regulation or inactivation of caspase-2 blocks amyloid beta-mediated effects on primary hippocampal cultures) [Mus musculus, Rattus norvegicus]; metabolism (caspase-2 is a critical mediator in the activation of the RhoA/ROCK-II signaling pathway, leading to the collapse of dendritic spines. Inactive RhoA-GDP but not active RhoA-GTP forms a complex with caspase-2) [Mus musculus, Rattus norvegicus]; physiological function (caspase-2 plays a critical role in mediating the synaptic changes and memory alteration induced by amyloid beta in Alzheimer's disease) [Mus musculus, Rattus norvegicus]
Source tissue: hippocampus [Mus musculus, Rattus norvegicus]
Names used: Casp2 [Mus musculus, Rattus norvegicus]

Olsson, M.; Forsberg, J.; Zhivotovsky, B. Caspase-2: the reinvented enzyme (2015), Oncogene, 34, 1877-1882.
Organisms: Mus musculus
Protein: Casp2 (P29594)
Natural substrates and products: alpha-all-spectrin + H2O -> ?; BID + H2O -> ?; caspase-2 + H2O -> ? (self-cleavage); golgin-160 + H2O -> ?; mouse double minute 2 homolog + H2O -> ?; protein kinase Cdelta + H2O -> ?
Activators (+): CD95-death-inducing signaling complex; PIDDosome
Inhibitors (-): calcium/calmodulin regulated protein kinase II (phosphorylates caspase-2 at Ser-135); coenzyme Q10; cyclin-dependent protein kinase1/cyclin B1; miR-708
Function: physiological function (the enzyme is implicated in tumor suppression and plays a role in regulating the cellular response towards oxidative stress. Key cellular processes such as proliferation, aging, maintenance of genome surveillance and the redox system are affected by caspase-2 function)
Post-translational modification: phosphoprotein (calcium/calmodulin regulated protein kinase II phosphorylates caspase-2 at Ser-135)
Names used: caspase 2

Li, X.; He, Y. Caspase-2-dependent dendritic cell death, maturation, and priming of T cells in response to Brucella abortus infection (2012), PLoS ONE, 7, e43512.
Organisms: Mus musculus
Protein: Casp2 (P29594)
Function: malfunction (maturation, activation, and cytokine secretion are significantly impaired in Caspase-2 knockout cells infected with Brucella abortus strain RB51 or Salmonella typhimurium strain SL1344); physiological function (Brucella abortus strain RB51- and S2308-induced BMDC cell death is regulated by caspase-2. The enzyme is required for naive T-lymphocyte proliferation following stimulation with RB51-infected bone marrow-derived dendritic cells)
Expression: up-regulated (caspase-2 enzyme activity in both Brucella abortus strain RB51- and S2308-infected bone marrow-derived dendritic cells is significantly up-regulated at 1 h, 4 h, and 24 h post infection)
Source tissue: bone marrow-derived dendritic cell
Names used: Casp2